glypican
Organism: Homo sapiens
Source: HGNC, functional category of intercellular communication
Parent category: ligand regulator

Members (6):
- GPC1, GPC2, GPC3, GPC4, GPC5, GPC6